Organism: Homo sapiens (Human)

Sub-pathway: L-arginine from L-ornithine and carbamoyl phosphate
Step 2 of 3: Argininosuccinate synthase, gene ASS1, UniProt P00966, EC 6.3.4.5
  L-citrulline + L-aspartate + ATP = 2-(N(omega)-L-arginino)succinate + AMP + diphosphate + H(+) [RHEA:10932] PMID:18473344, PMID:27287393, PMID:8792870
  Location: Cytoplasm, cytosol
  Evidence for the pathway: curator inference (PMID:18473344, PMID:27287393, PMID:8792870)
Step 3 of 3: Argininosuccinate lyase, gene ASL, UniProt P04424, EC 4.3.2.1
  2-(N(omega)-L-arginino)succinate <=> fumarate + L-arginine [RHEA:24020] PMID:11747432, PMID:11747433, PMID:2263616, PMID:9045711
  Regulation: Enzyme activity is regulated by acetylation.
  Function: Catalyzes the reversible cleavage of L-argininosuccinate to fumarate and L-arginine, an intermediate step reaction in the urea cycle mostly providing for hepatic nitrogen detoxification into excretable urea as well as de novo L-arginine synthesis in nonhepatic tissues (PubMed:11747432, PubMed:11747433, PubMed:22081021, PubMed:2263616, PubMed:9045711). Essential regulator of intracellular and extracellular L-arginine pools. As part of citrulline-nitric oxide cycle, forms tissue-specific multiprotein complexes with argininosuccinate synthase ASS1, transport protein SLC7A1 and nitric oxide synthase NOS1, NOS2 or NOS3, allowing for cell-autonomous L-arginine synthesis while channeling extracellular L-arginine to nitric oxide synthesis pathway (PubMed:22081021).
  Evidence for the pathway: curator inference (PMID:11747433)

Sub-pathway: N(2)-acetyl-L-ornithine from L-glutamate
Step 1 of 4: N-acetylglutamate synthase, mitochondrial, gene NAGS, UniProt Q8N159, EC 2.3.1.1
  L-glutamate + acetyl-CoA = N-acetyl-L-glutamate + CoA + H(+) [RHEA:24292] PMID:12459178, PMID:23894642, PMID:7126172
  Regulation: Increased by L-arginine.
  Location: Mitochondrion matrix

Pathway: L-arginine biosynthesis (amino-acid biosynthesis) in Homo sapiens (Human).
